Role of STING pathway in tumor suppression
cGAS-STING, an important pathway in cancer immunotherapy. Minlin Jiang, et al. J Hematol Oncol. 2020;13:81. PMC7310007, Fig. 3

Role of STING pathway in tumor suppression. a cGAS-STING pathway and cancer-immunity cycle. cGAS-STING pathway functions as a tumor suppressor induced by DNA damage. Cytosolic DNA generated from different sources of DNA damage could be sensed by enzyme cGAS in a tumor cell. The cGAS then activates STING to upregulate type I IFN expression, which mediates tumor-suppressive effects. In addition, the cGAS-STING signaling allows the crosstalk between the tumor cells and immune cells nearby. Tumor-derived cGAMP or tumor-derived DNA could activate the activation of DCs, which activates the cGAS-STING pathway and promote immune cells against tumors. b cGAS-STING in innate immune sensing and spontaneous anti-tumor T cell responses. Tumor-derived DNA can induce cGAS-STING pathway activation of APCs and upregulate expression of type I IFNs, which increases its lymph node-homing capability and spontaneous T cells. Abbreviations: cGAMP, 2′,3′-cyclic GMP-AMP; CTL, cytotoxic T lymphocytes; IFN, interferon; NK cells, natural killer cells; SASP, senescence-associated secretory phenotype; TME, tumor microenvironment
